Threonine--tRNA ligase, cytoplasmic (gene TARS, UniProt P26639, HMDBP00581, locus 5p13.2); also called ThrRS, Threonine--tRNA ligase, Threonyl-tRNA synthetase

Organism: Homo sapiens
Type: enzyme
EC: 6.1.1.3
Location: Cytoplasm
General function: Involved in nucleotide binding
Domains: HGTP_anticodon (PF03129), tRNA-synt_2b (PF00587), TGS (PF02824), tRNA_SAD (PF07973)

Reactions:
Adenosine triphosphate + L-Threonine + tRNA(Thr) = Adenosine monophosphate + Pyrophosphate + L-Threonyl-tRNA(Thr) (experimental data; R03663)

Associated metabolites:
L-Threonine (PMID 17139284, 17016423, 12875846, 15507440, 9493271); Adenosine monophosphate; Pyrophosphate; Adenosine triphosphate; Phosphate

Pathways:
Aminoacyl-tRNA biosynthesis (map00970); Glycine, serine and threonine metabolism (map00260)

Gene Ontology:
Biological process: threonyl-tRNA aminoacylation
Cellular component: cytosol; cytoplasm; actin cytoskeleton
Component: cell part; intracellular part; cytoplasm
Function: binding; nucleotide binding; catalytic activity; nucleoside binding; purine nucleoside binding; adenyl nucleotide binding; adenyl ribonucleotide binding; atp binding; ligase activity; ligase activity, forming carbon-oxygen bonds; ligase activity, forming aminoacyl-trna and related compounds; aminoacyl-trna ligase activity; threonine-trna ligase activity
Molecular function: ATP binding; protein homodimerization activity; threonine-tRNA ligase activity
Process: metabolic process; biosynthetic process; macromolecule metabolic process; cellular macromolecule metabolic process; rna metabolic process; ncrna metabolic process; trna metabolic process; trna aminoacylation; trna aminoacylation for protein translation; macromolecule biosynthetic process; cellular macromolecule biosynthetic process; translation; threonyl-trna aminoacylation

References:
PMID 14702039, PMID 15489334, PMID 19608861, PMID 18083107, PMID 2033077, PMID 17203973